# SOCS4 (suppressor of cytokine signaling 4)

Organism: Homo sapiens
Source: UbiBrowser, known E3 ligase substrates

E3 family: SOCS_VHL_BC-box

Substrates (1):
- DAB1 (DAB adaptor protein 1): PMID 24210661
